Curated chemical-gene interactions, Comparative Toxicogenomics Database
Organism: organism not stated

Interactions in context:
- the compound binds to and results in increased activity of ADRB3 protein (PMID 10344530, 12404226, 17632099)

Compound: disodium (R,R)-5-(2-((2-(3-chlorophenyl)-2-hydroxyethyl)-amino)propyl)-1,3-benzodioxole-2,3-dicarboxylate (MeSH C076126)
